ID2
Type: protein
Organism: Homo sapiens
Identifier: Q02363
Protein name: DNA-binding protein inhibitor ID-2

Curated causal relations that act on it:
- BMP2 (Bone morphogenetic protein 2) increases the expression of ID2 by transcriptional regulation (indirect).
  Evidence (PMID 40993391; Homo sapiens, pancreatic ductal carcinoma cell): BMP2 treatment led to a rapid induction of the BMP target genes Id1, Id2 and Id3
- GDNF (Glial cell line-derived neurotrophic factor) increases the expression of ID2 by transcriptional regulation (indirect).
  Evidence (PMID 15212950; Rattus norvegicus, neural stem cell): We characterize the network of 43 genes induced by GDNF overproduction of neuronal progenitor cells (ST14A), which mainly regulate migration and differentiation of neuronal progenitor cells.Laminin, Mpl3, Alcam, Bin1, Id1, Id2, Id3, neuregulin1, the ephrinB2-receptor, neuritin, focal adhesion kinase (FAK), Tc10, Pdpk1, clusterin, GTP-cyclooxygenase1, and follistatin are genes up-regulated by GDNF overexpression.
- PML-RARalpha (fusion protein) increases the expression of ID2 by transcriptional regulation (indirect).
  Evidence (PMID 18025157; Homo sapiens): Also comparable with ID1, RARα, RXR, PML, PLZF-RARα, and RARα/RXR did not transactivate the ID2 promoter, whereas PML-RARα did. Together, these data show that like ID1, ID2 may also be transactivated by PML-RARα without direct DNA binding of the fusion protein.
- CDK2 (Cyclin-dependent kinase 2) down-regulates ID2 by phosphorylation at Ser5 (sPVRSVRK); acting in CyclinE/CDK2.
  Evidence (PMID 9029153; Homo sapiens): Id2 acts by forming heterodimers that are unable to bind to specific (e-box) dna sequences. Here we show that this activity can be overcome by phosphorylation of a serine residue within a consensus target site for cyclin-dependent kinases (cdks). In vitro, id2 can be phosphorylated by either cyclin e-cdk2 or cyclin a-cdk2_
- CyclinA2/CDK2 (complex: CCNA2, CDK2) down-regulates ID2 by phosphorylation at Ser5 (sPVRSVRK).
  Evidence (PMID 9029153; Homo sapiens): Id2 acts by forming heterodimers that are unable to bind to specific (e-box) dna sequences. Here we show that this activity can be overcome by phosphorylation of a serine residue within a consensus target site for cyclin-dependent kinases (cdks). In vitro, id2 can be phosphorylated by either cyclin e-cdk2 or cyclin a-cdk2_
- CyclinE/CDK2 (complex: CCNE2, CDK2) down-regulates ID2 by phosphorylation at Ser5 (sPVRSVRK).
  Evidence (PMID 9029153; Homo sapiens): Id2 acts by forming heterodimers that are unable to bind to specific (e-box) dna sequences. Here we show that this activity can be overcome by phosphorylation of a serine residue within a consensus target site for cyclin-dependent kinases (cdks). In vitro, id2 can be phosphorylated by either cyclin e-cdk2 or cyclin a-cdk2_
- DYRK1B (Dual specificity tyrosine-phosphorylation-regulated kinase 1B) down-regulates the activity of ID2 by phosphorylation at Thr27 (LGISRSKtPVDDPMS).
  Evidence (PMID 26735018; Homo sapiens): Phosphorylation of Thr27 of ID2 by DYRK1 blocks ID2-VHL interaction and preserves HIF2α ubiquitylation. We report that DYRK1A and DYRK1B kinases phosphorylate ID2 on Threonine-27 (T27).
- ASB4 (Ankyrin repeat and SOCS box protein 4) destabilizes ID2 by polyubiquitination.
  Evidence (PMID 24586788; Homo sapiens, placental cell line): Using JAR placental cells, we determined that ASB4 ubiquitinates and represses ID2 expression in a proteasome-dependent fashion.
- POU5F1 (POU domain, class 5, transcription factor 1) represses the expression of ID2 by transcriptional regulation (indirect).
  Evidence (PMID 17068183; Homo sapiens, embryonic stem cell): To enhance our understanding of the molecular basis of this differentiation event in humans, we used a functional genomics approach involving RNA interference-mediated suppression of OCT4 function in a human ESC line and analysis of the resulting transcriptional profiles to identify OCT4-dependent genes in human cells. We detected altered expression of >1,000 genes, including targets regulated directly by OCT4 either positively (NANOG, SOX2, REX1, LEFTB, LEFTA/EBAF DPPA4, THY1, and TDGF1) or negatively (CDX2, EOMES, BMP4, TBX18, Brachyury [T], DKK1, HLX1, GATA6, ID2, and DLX5), as well as targets for the OCT4-associated stem cell regulators SOX2 and NANOG.